Relations of Homo sapiens KCNE2 in Comparative Toxicogenomics Database, through Pathway Commons
This database curates links between chemicals and genes. Its gene-to-gene pairs are inferred by rule, often only because both genes are linked to the same chemical, so the cited papers may not show a direct effect.

KCNE2 is affected by Arsenic [PMID 25304211]; CGP 52608 [PMID 28238834]; E-4031 [PMID 10219239]; aflatoxin B1 [PMID 30157460]; benzo[a]pyrene [PMID 27901495]; dexamethasone [PMID 34742744]; methylmercury compound [PMID 22129749]; paracetamol [PMID 22230336, 26690555, 33387578]; phenobarbital [PMID 19084549]; propranolol [PMID 15679475]; rotenone [PMID 29955902]; silicon dioxide [PMID 23806026, 25351596]; sodium arsenite [PMID 29301061]; valproic acid [PMID 17963808, 29154799, 34742744].
KCNE2 is in a complex with KCNH2 [PMID 10219239, 14681455]; RORA.